A KEGG ortholog group

[Functional classification]
KEGG Orthology (KO) > Brite Hierarchies > Protein families: genetic information processing > Messenger RNA biogenesis
Messenger RNA biogenesis > Eukaryotic type > mRNA surveillance and transport factors > Transport factors > Ran-mediated transport factors

The ortholog described above: acidic leucine-rich nuclear phosphoprotein 32 family member A/C/D
KEGG ortholog K18646
Symbol: ANP32A_C_D

[Genes in model organisms]
Homo sapiens (human): ANP32D, ANP32A
Mus musculus (house mouse): Anp32a
Drosophila melanogaster (fruit fly): Mapmodulin
Rattus norvegicus (rat): Anp32a
Danio rerio (zebrafish): anp32a

[References]
Matilla A and Radrizzani M. The Anp32 family of proteins containing leucine-rich repeats. Cerebellum 4:7-18 (2005) doi:10.1080/14734220410019020
Gallouzi IE and Steitz JA. Delineation of mRNA export pathways by the use of cell-permeable peptides. Science 294:1895-901 (2001) doi:10.1126/science.1064693
